Operon: rnd
Organism: Escherichia coli K-12 MG1655
Source: RegulonDB 14.5
Location: 1886864-1887991, reverse strand
Promoter sequences: the transcription start is the capital letter

Genes in order:
1. rnd (b1804): RNase D

Transcription units:
- rnd, from promoter rndp (sigma70), start -70 from rnd, sequence aaaaattttgcgacgagaattacgtgacgaagcgcgcggcaaagtggacaataaagcctgAgcgttaagtcagtcgtcaga. Weak evidence, PMID 2681190.
